Pathway figure: The NLRP3 Inflammasome in Mediating Glomerular and Tubular Injury in Diabetic Nephropathy
Paper: The Role of the NLRP3 Inflammasome in Mediating Glomerular and Tubular Injury in Diabetic Nephropathy. B. M. Williams, et al. Front Physiol. 2022;13:907504. PMC9218738, F1
Possible Homo sapiens genes, matched automatically to the figure's text: TLR4, NLRP3, IL16, CA1, GSDMD, RIPK1, FADD

Caption: A schematic highlighting the priming and various activation pathways of the NLRP3 inflammasome. A priming signal (e.g., ATP), activates NFkB, which is translocated to the nucleus, to upregulate the expression of NLRP3, pro-IL1ß and pro-IL18. Via either canonical, non-canonical or alternative pathways, caspase-1 mediated cleavage of pro-IL1ß and pro-IL18 produces mature IL1ß and IL18, ahead of release from the cell, through membrane bound channels, including Gasdermin D (GSDMD) pores. In canonical signalling, stimulation of receptors including TLR4 and P2X7R evokes potassium efflux and calcium influx, stimulating the formation of the NLRP3 inflammasome. Gasdermin D is cleaved via caspase-1, leading to pore formation (). In non-canonical signalling, activation of caspase-4/5 stimulates GSDMD cleavage. The resulting amino-terminal fragment (GSDMD-NT) initiates pyroptosis and NLRP3 activation, stimulating release of DAMPs including ATP which can then activate the canonical pathway via P2X7R. In the alternative pathway, Toll or interleukin-1 receptor (TIR) domain-containing adaptor inducing interferon-β (TRIFF) and TLR4-receptor-interacting protein kinase 1 (RIPK1) interaction leads to the formation of a RIPK1-Fas-associated with death domain protein (FADD)-pro-caspase-8 complex. Pro-caspase-8 is cleaved, allowing mature caspase-8 to activate the NLRP3 inflammasome, ahead of IL1ß and IL18 excretion.
